Tramazoline hydrochloride (JAN/USAN)
KEGG drug D01347
Also called: Towk (TN)

Properties:
* Formula: C13H17N3. HCl
* Exact mass: 251.1189
* Mol weight: 251.75

Efficacy:
* Vasoconstrictor, alpha-Adrenergic receptor agonist

Targets:
* ADRA1
* ADRA2

Pathways of the targets:
* Calcium signaling pathway (hsa04020)
* Neuroactive ligand-receptor interaction (hsa04080)
* Vascular smooth muscle contraction (hsa04270)

Classification:
* Anatomical Therapeutic Chemical (ATC) classification > R RESPIRATORY SYSTEM > R01 NASAL PREPARATIONS > R01A DECONGESTANTS AND OTHER NASAL PREPARATIONS FOR TOPICAL USE > R01AA Sympathomimetics, plain > R01AA09 Tramazoline
* Therapeutic category of drugs in Japan > 1  Agents affecting nervous system and sensory organs > 13  Agents affecting sensory organs > 132  Otic and nasal agents > 1324  Otolaryngologic vasoconstrictors
* Target-based classification of drugs > G Protein-coupled receptors > Rhodopsin family > Adrenaline > ADRA1
* Target-based classification of drugs > G Protein-coupled receptors > Rhodopsin family > Adrenaline > ADRA2

Comment:
* Imidazoline derivative
* Therapeutic category: 1324
* ATC code: R01AA09
* Chemical structure group: DG01033
* Product (DG01033): D01347<JP>

Cross-references:
* CAS: 3715-90-0
* PubChem: 7848410
* ChEBI: 32251
* LigandBox: D01347
* J-GLOBAL: J220.204B
